A KEGG ortholog group

[Reactions catalysed]
- G00143 + H2O <=> G00144 + Acetate (R05917)

[Pathways]
- Glycosylphosphatidylinositol (GPI)-anchor biosynthesis (map00563)
- Metabolic pathways (map01100)

[Modules]
- GPI-anchor biosynthesis, core oligosaccharide (M00065)

[Diseases]
- CHIME syndrome (H01487)
- Inherited glycosylphosphatidylinositol deficiencies (H01489)

[Functional classification]
- Enzymes > 3. Hydrolases > 3.5  Acting on carbon-nitrogen bonds, other than peptide bonds > 3.5.1  In linear amides > 3.5.1.89  this ortholog

Name of this ortholog: N-acetylglucosaminylphosphatidylinositol deacetylase
KEGG ortholog K03434
Symbol: PIGL
EC: 3.5.1.89

[Genes in model organisms]
- Homo sapiens (human): PIGL
- Mus musculus (house mouse): Pigl
- Drosophila melanogaster (fruit fly): PIG-L
- Caenorhabditis elegans (nematode): pigl-1
- Saccharomyces cerevisiae (budding yeast): GPI12
- Arabidopsis thaliana (thale cress): AT2G27340, AT3G58130
- Rattus norvegicus (rat): Pigl
- Danio rerio (zebrafish): pigl
- Schizosaccharomyces pombe (fission yeast): gpi12
- Oryza sativa japonica (Japanese rice): 4337416

[Cross-references]
- GO: 0000225

[References]
- Pottekat A and Menon AK. Subcellular localization and targeting of N-acetylglucosaminyl phosphatidylinositol de-N-acetylase, the second enzyme in the glycosylphosphatidylinositol biosynthetic pathway. J Biol Chem 279:15743-51 (2004) doi:10.1074/jbc.M313537200
